Organism: Mus musculus
Source: PhosphoSitePlus regulatory sites

Modified sites with a known effect (1):
- S196 phosphorylation: VLGEHGDsSVPVWSG | function: enzymatic activity, induced | note: inhibits p62 degradation | PMID 37267363

Protein: Ldha (lactate dehydrogenase A)
Protein type: Amino Acid Metabolism - cysteine and methionine; Apoptosis; Carbohydrate Metabolism - glycolysis and gluconeogenesis; Carbohydrate Metabolism - propanoate; Carbohydrate Metabolism - pyruvate; EC 1.1.1.27; Oxidoreductase
UniProt: P06151
